# atoD, acetyl-CoA:acetoacetyl-CoA transferase, alpha subunit (Escherichia coli K-12)

Lipid-related gene in the LIPID MAPS Proteome Database (LMP007765). Gene ID 947525. UniProt P76458.

Synonyms: ECK2214; JW2215
Summary: Based on sequence similarity, AtoD is predicted to be an acetate CoA-transferase . [More information is available at EcoCyc: EG11669].
Catalytic Activity: Acyl-CoA + acetate = a fatty acid anion + acetyl-CoA.
Pathway: Lipid metabolism; short-chain fatty acid metabolism.
Similarity: Belongs to the 3-oxoacid CoA-transferase subunit A family. {ECO:0000305}.
Subunit: Heterodimer. {ECO:0000250}.
KEGG pathways: Aminobenzoate degradation; Butanoate metabolism; Lysine degradation; Metabolic pathways; Microbial metabolism in diverse environments; Propanoate metabolism; Two-component system
BioCyc pathways: acetoacetate degradation (to acetyl CoA)
GO function: acetate CoA-transferase activity (IEA)
GO process: short-chain fatty acid metabolic process (IEA)
Domains: 3-oxoacid CoA-transferase, subunit A; Coenzyme A transferase binding site; Coenzyme A transferase family I